D-tagatose 6-phosphate degradation in Streptococcus pneumoniae (strain 70585)

Class: Carbohydrate metabolism

Sub-pathway: D-glyceraldehyde 3-phosphate and glycerone phosphate from D-tagatose 6-phosphate
Step 1 of 2: Tagatose-6-phosphate kinase, gene lacC (SP70585_1241), UniProt C1C7G0, EC 2.7.1.144
  D-tagatofuranose 6-phosphate + ATP = D-tagatofuranose 1,6-bisphosphate + ADP + H(+) [RHEA:12420]
  Evidence for the pathway: by sequence model
